Step 2: T-cell activation and costimulation
Acute graft-versus-host disease: from the bench to the bedside. Gerard Socié, et al. Blood. 2009 Nov 12;114(20):4327-4336. PMC2777122, F2

Step 2: T-cell activation and costimulation. Donor T cells that express positive or inhibitory costimulatory pathway receptors encounter host antigen-presenting cells (APCs) that express major histocompatibility complex (MHC) antigens and ligands for these receptors. A host peptide is shown in the context of MHC/T-cell receptor (TCR) interactions. The red boxes below the mouse and the human recipient serve to highlight distinct features between these species. MiH indicates minor histocompatibility; MiHa, minor histocompatibility antigen; and Ab, antibody.

Candidate Homo sapiens genes, from OCR of the figure and alias matching: APC, APCS, MICE
